Biosynthesis of rubrolone A, rubrolone B in Streptomyces sp. KIB-H033

Organism: Streptomyces sp. KIB-H033 (NCBI taxon 1912612)
Biosynthetic class: other ('Alkaloid')
Locus: KX218108.1
Annotation: completeness unknown, quality questionable.

Compounds
rubrolone A: class Polycyclic polyketide; moieties tropolone; SMILES [C@@H]1(C)[C@H](O)[C@H](O)[C@]2(O)C3C(=O)C=C4C(=O)c5c(CCC)nc(C)cc5C4=C(O)C=3O[C@]2([H])O1; bioactivity: cell protectant at 10.0 micromolar; structure evidence: NMR [doi:10.1038/ncomms13083]; database ids pubchem:136825048
rubrolone B: class Anthranilic acid-derived, Polycyclic polyketide; moieties benzoic acid, tropolone; SMILES [C@@H]1(C)[C@H](O)[C@H](O)[C@]2(O)C3C(=O)C=C4C(=O)c5c(CCC)[n+](-c6ccccc6C(=O)[O-])c(C)cc5C4=C(O)C=3O[C@]2([H])O1; bioactivity: cell protectant at 10.0 micromolar; structure evidence: NMR [doi:10.1038/ncomms13083]; database ids pubchem:132564603

Genes, in cluster order
AOZ61185.1 (451 aa, + strand): amidohydrolase
AOZ61186.1 (169 aa, - strand): marR family transcriptional regulator. predicted role: regulatory
AOZ61187.1 (354 aa, + strand): hypothetical protein
AOZ61188.1 (305 aa, - strand): transposase. predicted role: other
AOZ61189.1 (132 aa, - strand): hypothetical protein
AOZ61190.1 (131 aa, + strand): hypothetical protein
AOZ61191.1 (312 aa, - strand): zinc-containing alcohol dehydrogenase. predicted role: biosynthetic, additional; domain order PKS_ER
rubS1 (AOZ61192.1; 492 aa, + strand): FAD-linked oxidoreductase. predicted role: biosynthetic, additional
rubN1 (AOZ61193.1; 135 aa, + strand): hypothetical protein
rubS2 (AOZ61194.1; 204 aa, + strand): dTDP-4-keto-6-deoxy-D-glucose 3,5-epimerase. predicted role: biosynthetic, additional; domains dTDP_sugar_isom
rubS3 (AOZ61195.1; 310 aa, - strand): dTDP-glucose-4-ketoreductase. predicted role: biosynthetic, additional; domain order NAD_binding_4
rubS4 (AOZ61196.1; 343 aa, - strand): dTDP-glucose 4,6 dehydratase. predicted role: biosynthetic, additional; domain order NAD_binding_4
rubS5 (AOZ61197.1; 289 aa, - strand): Glucose-1-phosphate thymidylyltransferase. predicted role: biosynthetic, additional; domains NTP_transf_3
rubS6 (AOZ61198.1; 278 aa, - strand): NAD dependent epimerase/dehydratase. predicted role: other
rubS7 (AOZ61199.1; 384 aa, - strand): Glycosyltransferase. predicted role: biosynthetic, additional; domains MGT
rubR (AOZ61200.1; 345 aa, - strand): SARP family transcriptional regulator. predicted role: regulatory
rubN2 (AOZ61201.1; 115 aa, - strand): hypothetical protein
rubA (AOZ61202.1; 311 aa, + strand): F420-dependent oxidoreductase. predicted role: biosynthetic, additional
rubB (AOZ61203.1; 518 aa, + strand): oxygenase. predicted role: biosynthetic, additional; domains DAO
rubC (AOZ61204.1; 389 aa, + strand): naphthocyclinone hydroxylase. predicted role: biosynthetic, additional; domains Acyl-CoA_dh_1
rubE1 (AOZ61205.1; 319 aa, - strand): ketoacylsynthase III. predicted role: biosynthetic, additional; domains fabH
rubE2 (AOZ61206.1; 91 aa, + strand): acyl carrier protein. predicted role: biosynthetic, additional; domain order PP-binding
rubE3 (AOZ61207.1; 306 aa, + strand): acyl transferase. predicted role: biosynthetic, additional; domain order PKS_AT
rubE4 (AOZ61208.1; 84 aa, + strand): acyl carrier protein. predicted role: biosynthetic, additional; domain order ACP
rubE5 (AOZ61209.1; 164 aa, + strand): bifunctional cyclase/dehydratase. predicted role: biosynthetic, additional; domain order Polyketide_cyc
rubE6 (AOZ61210.1; 251 aa, + strand): cyclase
rubE7 (AOZ61211.1; 206 aa, + strand): NADH dehydrogenase/NADPH nitroreductase. predicted role: biosynthetic, additional; domains PF00881
rubE8 (AOZ61212.1; 409 aa, + strand): beta-ketoacylsynthase I. predicted role: biosynthetic; domain order PKS_KS(Iterative-KS)
rubE9 (AOZ61213.1; 400 aa, + strand): chain length factor. predicted role: biosynthetic; domain order PKS_KS(Iterative-KS)
AOZ61214.1 (370 aa, - strand): Isopentenyl-diphosphate delta-isomerase
AOZ61216.1 (79 aa, - strand): hypothetical protein
AOZ61215.1 (510 aa, + strand): methylmalonyl-CoA decarboxylase subunit alpha. predicted role: biosynthetic, additional
AOZ61217.1 (401 aa, + strand): 3-oxoadipate enol-lactonase. predicted role: biosynthetic, additional; domains PF00561, Abhydrolase_6
AOZ61218.1 (214 aa, + strand): metallo-beta-lactamase domain protein
AOZ61219.1 (259 aa, + strand): exodeoxyribonuclease III
AOZ61220.1 (148 aa, + strand): hypothetical protein

References: PMID 27713400, doi:10.1038/ncomms13083, PMID 26926531